Complex: 30S proteasome complex
Organism: Rattus norvegicus
Complex Portal accession: CPX-8965
Assembly: Hetero 68-mer

Multi-enzyme complex that functions as the primary degradation machinery for the selective turnover of surplus or damaged proteins within the cell. Proteins targeted for degradation are covalently labelled with polyubiquitin chains which are recognized and removed by the proteasome. The core contains the protease active sites (chymotrypsin-like, trypsin-like and peptidylglutamyl-peptide hydrolysing) that perform the proteolysis reactions in an internal chamber. The regulatory particles act as a discriminating gateway for potential substrates. This complex is composed of the 20S Proteasome and two 19S regulatory particles. The 19S regulatory particle (CPX-8962) is the major activator that allows the 20S Proteasome to degrade almost any protein tagged with the small protein modifier ubiquitin. The 19S recognises and deubiquitinates substrates as they enter the 20S catalytic core, thereby enabling protein degradation and maintaining cellular protein homeostasis. Attachment of the 19S to one end of the 20S forms the 26S proteasome (single-capped), and two ends, the 30S Proteasome (double-capped, this complex). While both 19S regulatory particles can engage with a protein substrate and be functional, it is thought that the proteasome function is more efficient if the opposite side to substrate entry side serves for peptide exit. Thus, concurrent functionality of both 19S particles may be mutually exclusive and the 30S Proteasome may function most efficiently as a single capped 26S Proteasome.

Properties: The 20S catalytic core component of this complex is composed of 28 subunits, arranged in four stacked heptameric rings (alpha 1-7 - beta 1-7 - beta 1-7 - alpha 1-7), the 700-kDa hollow cylindrical structure's catalytic active sites are encapsulated within its inner chamber ensuring that only proteins without tightly folded 3D structures pass through the narrow aqueous pore to enter the inner chamber for degradation. The outer two rings of the eukaryotic 20S proeasome are identical and comprised of seven distinct alpha subunits of which alpha-2, 3 and 4 act as the gate at the centre of the ring that determines the rate of substrate entry and exit to and from the proteolytic core, as well as the mean length of the peptide products. The inner two rings, also identical are comprised of seven distinct beta subunits. The alpha subunits are pseudoenzymes homologous to the beta subunits and are assembled with their N-termini adjacent to the beta subunits. The alpha subunits are structural while the beta are catalytic. Three of the seven beta rings are responsible for the proteasome's proteolytic activities, with the beta-1 subunit displaying caspase-like activity, the beta-2 trypsin-like activity and the beta-5 chymotrypsin-like activity. Pharmacological agents are capable of differential inhibition of the six proteolytic sites within the two juxtaposed beta subunit containing rings. The 19S regulatory particle component of this complex is divided into two subcomplexes, the lid and the base. The lid is composed of nine non-ATPase subunits (PSMD3, PSMD6-8, PSMD11-14 and SEM1), and the base, a ring of six different AAA+ family ATPases (PSMC1-6), as well as three ubiquitin receptors (PSMD2, PSMD4 and ADRM1). PSMD4 acts as the hinge between the lid and base subcomplexes of the 19S, and is also involved in the formation of the 26S and 30S proteasomes where it acts as a hinge between the 20S Proteasome and the 19S regulatory particle. PSMD2, PSMD4 and ADRM1 bind to conjugated ubiquitin tags on a protein, while the three deubiquitinases, PSMD14, USP14 and UCHL5 remove ubiquitin modifications and facilitate degradation of the conjugated substrate, thereby enabling the 30S proteasome to degrade substrates in a highly regulated ubiquitin-dependent manner, ensuring its role as the major activator for intracellular proteolysis. PSMC1-6 constitute the molecular motor of the 30S Proteasome and use ATP-dependent motions to unfold and translocate protein substrates into the 20S proteolytic core.

Gene Ontology: proteasome complex (GO:0000502); proteasomal protein catabolic process (GO:0010498); synaptic vesicle (GO:0008021); threonine-type endopeptidase activity (GO:0004298)

Components:
1. Psmd14 (UniProt A0A0G2JZJ1), 2 copies
2. Psmd3 (UniProt A6HIT6), 4 copies
3. Psmd13 (26S proteasome non-ATPase regulatory subunit 13, UniProt B0BN93), 2 copies
4. Sem1 (UniProt D3ZHW9), 2 copies
5. Psmd7 (UniProt D4AEH3), 2 copies
6. Psmd8 (UniProt F1LMQ3), 2 copies
7. Psmd11 (26S proteasome non-ATPase regulatory subunit 11, UniProt F1LMZ8), 2 copies
8. Psmc6 (UniProt G3V6W6), 2 copies
9. Psmd1 (26S proteasome non-ATPase regulatory subunit 1, UniProt O88761), 2 copies
10. Psma2 (Proteasome subunit alpha type-2, UniProt P17220), 2 copies
11. Psma1 (Proteasome subunit alpha type-1, UniProt P18420), 2 copies
12. Psmb1 (Proteasome subunit beta type-1, UniProt P18421), 2 copies
13. Psma3 (Proteasome subunit alpha type-3, UniProt P18422), 2 copies
14. Psma4 (Proteasome subunit alpha type-4, UniProt P21670), 2 copies
15. Psmb6 (Proteasome subunit beta type-6, UniProt P28073), 2 copies
16. Psmb5 (Proteasome subunit beta type-5, UniProt P28075), 2 copies
17. Psma5 (Proteasome subunit alpha type-5, UniProt P34064), 2 copies
18. Psmb4 (Proteasome subunit beta type-4, UniProt P34067), 2 copies
19. Psmb3 (Proteasome subunit beta type-3, UniProt P40112), 2 copies
20. Psmb2 (Proteasome subunit beta type-2, UniProt P40307), 2 copies
21. Psma7 (Proteasome subunit alpha type-7, UniProt P48004), 2 copies
22. Psma6 (Proteasome subunit alpha type-6, UniProt P60901), 2 copies
23. Psmc1 (26S proteasome regulatory subunit 4, UniProt P62193), 2 copies
24. Psmc5 (26S proteasome regulatory subunit 8, UniProt P62198), 2 copies
25. Psmd2 (26S proteasome non-ATPase regulatory subunit 2, UniProt Q4FZT9), 2 copies
26. Psmd12 (UniProt Q5XIC6), 2 copies
27. Psmc2 (26S proteasome regulatory subunit 7, UniProt Q63347), 2 copies
28. Psmc3 (26S proteasome regulatory subunit 6A, UniProt Q63569), 2 copies
29. Psmc4 (26S proteasome regulatory subunit 6B, UniProt Q63570), 2 copies
30. Psmd6 (UniProt Q6PCT9), 2 copies
31. Psmd4 (UniProt Q9ESH1), 2 copies
32. Psmb7 (Proteasome subunit beta type-7, UniProt Q9JHW0), 2 copies
33. Adrm1 (Proteasomal ubiquitin receptor ADRM1, UniProt Q9JMB5), 2 copies

EC: 3.4.25.1
PDB structures: 6EPC, 6TU3
EMDB maps: EMD-3913, EMD-10586
Evidence: biological system reconstruction evidence based on inference from background scientific knowledge used in manual assertion (ECO:0005547)
References: PMID 37228199